Pathway: LPS lipid A biosynthesis
Organism: Burkholderia mallei (strain NCTC 10247)

Class: Bacterial outer membrane biogenesis

Member: Bifunctional protein GlmU, gene glmU (BMA10247_2243), UniProt A3MND6, EC 2.7.7.23, 2.3.1.157
  alpha-D-glucosamine 1-phosphate + acetyl-CoA = N-acetyl-alpha-D-glucosamine 1-phosphate + CoA + H(+) [RHEA:13725]
  N-acetyl-alpha-D-glucosamine 1-phosphate + UTP + H(+) = UDP-N-acetyl-alpha-D-glucosamine + diphosphate [RHEA:13509]
  Cofactors: Mg(2+)
  Location: Cytoplasm
  Evidence for the pathway: by sequence model
Member: Lipid-A-disaccharide synthase, gene lpxB (BMA10247_1314), UniProt A3MKS9, EC 2.4.1.182
  a lipid X + a UDP-2-N,3-O-bis[(3R)-3-hydroxyacyl]-alpha-D-glucosamine = a lipid A disaccharide + UDP + H(+) [RHEA:67828]
  Evidence for the pathway: by sequence model
Member: UDP-3-O-acylglucosamine N-acyltransferase, gene lpxD (BMA10247_1317), UniProt A3MKT2, EC 2.3.1.191
  a UDP-3-O-[(3R)-3-hydroxyacyl]-alpha-D-glucosamine + a (3R)-hydroxyacyl-[ACP] = a UDP-2-N,3-O-bis[(3R)-3-hydroxyacyl]-alpha-D-glucosamine + holo-[ACP] + H(+) [RHEA:53836]
  Function: Catalyzes the N-acylation of UDP-3-O-acylglucosamine using 3-hydroxyacyl-ACP as the acyl donor. Is involved in the biosynthesis of lipid A, a phosphorylated glycolipid that anchors the lipopolysaccharide to the outer membrane of the cell.
  Evidence for the pathway: by sequence model
